MNXR191014: Fatty-acid-CoA ligase (hexadecenoate transport via vectoral Co-A coupling)

Reaction: PMF (MNXM01) [side 1] + (9Z)-hexadecenoate (MNXM1107900) [side 1] + ATP (MNXM3) [side 2] + CoA (MNXM727276) [side 2] = PMF (MNXM01) [side 2] + diphosphate (MNXM11) [side 2] + (9Z)-hexadecenoyl-CoA (MNXM1364251) [side 2] + AMP (MNXM728294) [side 2]
Mass and charge balanced. Transport between compartments.
EC numbers: 6.2.1.3 (long-chain-fatty-acid--CoA ligase)

The same reaction in each source database:
- BiGG FACOAL161t2pp (Fatty-acid-CoA ligase (hexadecenoate transport via vectoral Co-A coupling)): AMP C10H12N5O7P [cytosol] + H+ [cytosol] + Hexadecenoyl-CoA (n-C16:1CoA) [cytosol] + Diphosphate [cytosol] = ATP C10H12N5O13P3 [cytosol] + Coenzyme A [cytosol] + H+ [periplasm] + Hexadecenoate (n-C16:1) [periplasm]
- MetaCyc RXN0-7248: palmitoleate [outside] + ATP [inside] + coenzyme A [inside] + H+ [outside] => palmitoleoyl-CoA [inside] + AMP [inside] + diphosphate [inside] + H+ [inside]
- Rhea 51844: (9Z)-hexadecenoate(out) + ATP(in) + CoA(in) + H(+)(out) = (9Z)-hexadecenoyl-CoA(in) + AMP(in) + diphosphate(in) + H(+)(in)
- ModelSEED rxn44174: ATP [inside] + CoA [inside] + H+ [outside] + Palmitoleic acid [outside] = PPi [inside] + AMP [inside] + 2 H+ [inside] + 16:1-delta9-CoA [inside]
